PAPSS2: innate immunity interactions
Curated in InnateDB. Organism: Homo sapiens.

- APP interacts with PAPSS2 (physical association). protein array, PMID 21832049